SynGO synapse annotation of hts
GO-CAM causal activity model. Organism: Drosophila melanogaster.
Rationale: Fig.1: "Hts-M is present pre- and postsynaptically at the Drosophila NMJ" - "Staining is present in the presynaptic motor axons, throughout the postsynaptic muscle and is also concentrated within the postsynaptic muscle membrane folds, termed the subsynaptic reticulum (SSR), that surround the NMJ (Figure 1C).". Experimental description: "We show that Drosophila Hts/Adducin is enriched both pre- and postsynaptically at the NMJ"
Gene products: hts

Annotated activities:
1. activity of hts [confocal microscopy, immunodetection assay: PMID 21435557]
   occurs in: postsynapse [PMID 21435557]